Enzyme: 2-amino-1-hydroxyethylphosphonate dioxygenase (glycine-forming)
EC 1.13.11.78
Class: Oxidoreductases > Acting on single donors with incorporation of molecular oxygen (oxygenases) > With incorporation of two atoms of oxygen
Systematic name: 2-amino-1-hydroxyethylphosphonate:oxygen 1-oxidoreductase (glycine-forming)
Also called: phnZ (gene name)

Reaction
  (2-amino-1-hydroxyethyl)phosphonate + O2 = glycine + phosphate

Reactions in KEGG
  (2-Amino-1-hydroxyethyl)phosphonate + Oxygen <=> Glycine + Orthophosphate (R10722)

Substrates
  (2-amino-1-hydroxyethyl)phosphonate; O2

Products
  glycine; phosphate

Pathways
  Phosphonate and phosphinate metabolism (map00440)
  Metabolic pathways (map01100)

Comment
  Requires Fe2+. The enzyme, characterized from a marine bacterium, is involved in a 2-aminoethylphosphonate degradation pathway.

Orthologs
  (hydroxymethyl)phosphonate/2-amino-1-hydroxyethylphosphonate dioxygenase (phnZ1, K05915)
  2-amino-1-hydroxyethylphosphonate dioxygenase (glycine-forming) (phnZ, K21196)

History
  EC 1.13.11.78 created 2014

References
  McSorley FR et al. PhnY and PhnZ comprise a new oxidative pathway for enzymatic cleavage of a carbon-phosphorus bond. J Am Chem Soc 134:8364-7 (2012) PMID:22564006
  Worsdorfer B et al. Organophosphonate-degrading PhnZ reveals an emerging family of HD domain mixed-valent diiron oxygenases. Proc Natl Acad Sci U S A 110:18874-9 (2013) PMID:24198335
